Candidate Homo sapiens genes, from OCR of the figure and alias matching: MIR155HG, SCARA3, SYK, CD46, FN1, NOX5, EGFR, REL

Caption: Overview of the pathogenic model of C. difficile infection (CDI). The upper panel (Figure A) displays the dominant role of epigenetic activity and the cross-talk interplay mechanisms between Caco-2 cells and C. difficile during the early stage of infection. The lower panel (Figure B) shows the molecular and epigenetic activities during the late stage of CDI and the outcome of both organisms. The cross marks signify the dysfunction or the breakdown of proteins and structures accordingly; the solid arrow lines represent the protein-interaction/cellular-response with literature support; the dash arrow lines denote the identified/predicted response; the red lines denote crucial epigenetic activities; the red dots in the endoplasmic reticulum of Caco-2 cell signify misfolded proteins; and the definitions of epigenetic activities are the same as those defined in Figure . In (A), the epigenetic activities dominate the initialization of host responses toward bacterial invasion. The acetylation/deacetylation of heat shock proteins (HSPs) lead to the formation of misfolded proteins, the ubiquitination of FPR1 allows pathogen toxins enter Caco-2 cells via endocytosis and then trigger reactive oxygen species (ROS) overproduction, and the glucosylation of GTPases impair the homeostasis of cytoskeleton. In this situation, Caco-2 cells utilize DNA damage response and autophagy as defense mechanisms, and eliminate pathogens via ROS with the promotion of microRNA silencing. Between two stages, the acetylation of CD0663 and fibronectin 1, and the presence of CD46 and CD1466 serve as the turning points of the progression of infection, resulting in enhanced ROS production and severe inflammation as shown in (B). The acetylation activity results in the dysfunction of HSPs and the assembly of NF-κB complex, inducing not only the production of IL8, which recruits neutrophils, but also the apoptosis process of host cells. To avoid the recruited phagocytic neutrophils and human-produced ROS, C. difficile cells activate the sporulation pathway to transform to endospore.
Paper: Investigation of the Cross-talk Mechanism in Caco-2 Cells during Clostridium difficile Infection through Genetic-and-Epigenetic Interspecies Networks: Big Data Mining and Genome-Wide Identification. Cheng-Wei Li, et al. Front Immunol. 2017;8:901. PMC5539260, F7
Pathway figure: Overview of the pathogenic model of C. difficile infection
